Pathway figure: Simplified schematic of the ERK pathway
Paper: Outstanding questions in developmental ERK signaling. Aleena L. Patel, et al. Development. 2018 Jul 15;145(14):dev143818. PMC6078328, F1

Caption: Simplified schematic of the ERK pathway. Growth factors activate the ERK pathway by binding to transmembrane receptor tyrosine kinases (RTKs). The RTKs signal to the membrane-tethered GTPase Ras, which then activates the core phosphorylation cascade from the kinase Raf to mitogen-activated protein kinase kinase (MAP2K or MEK), to extracellular signal-regulated kinase (ERK). ERK can translocate to the nucleus, where it interacts with transcription factors to regulate target gene expression.
